CDK4 (Homo sapiens): relations recorded in Comparative Toxicogenomics Database
Pathway Commons computed the links between genes from records about chemicals. Many just mean that two genes share a chemical or a treatment in the cited papers.

CDK4 changes the state of H2AX [PMID 15485929, 18404153, 33727089]; RB1 [PMID 1756735, 1826560, 1828392, 1828393, 1828394, 8246996 and 232 more]; RPS6KB1 [PMID 24986516]; SHOX2.
CDK4 controls consumption of Lasiocarpine [PMID 33727089]; aflatoxin B1 [PMID 33727089].
CDK4 controls expression of E2F1 [PMID 16406622].
CDK4 has its expression controlled by AHR [PMID 27312872]; CDKN1A [PMID 32562082]; CREBBP [PMID 21080969]; CTNNB1 [PMID 18291362]; GSK3B [PMID 20540935]; HRAS [PMID 18296682, 18951945]; HSPA1A [PMID 20540935]; IFNA1 [PMID 20370541]; IFNA13 [PMID 20370541]; IGF1R [PMID 23094148]; INS [PMID 28628672]; JUN [PMID 21726611]; MAPK8 [PMID 21726611]; NCOA1 [PMID 21080969]; NFATC2 [PMID 12453415]; PDGFB; STK11; TNF.
CDK4 has its state changed by ADIPOQ [PMID 9705214, 19081562]; AKR1C3 [PMID 9705214, 19010312, 20036328]; AQP10 [PMID 10403840, 12084581]; ARG2 [PMID 10403840, 17680661]; BCHE [PMID 10403840, 30080993]; BMP15 [PMID 9705214, 22366471]; BMP2 [PMID 9705214, 23313114]; CD247 [PMID 16322758, 24792400]; CD28 [PMID 16322758, 24792400]; CD3D [PMID 16322758, 24792400]; CD3E [PMID 16322758, 24792400]; CD3G [PMID 16322758, 24792400]; CDC25A [PMID 9705214]; CGA [PMID 9705214, 19501113, 20378682, 22451503]; CGB3 [PMID 8263139, 9705214, 18191855, 19368227, 20130263, 22429990 and 2 more]; CGB5 [PMID 8263139, 9705214, 18191855, 19368227, 20130263, 22429990 and 2 more]; CGB8 [PMID 8263139, 9705214, 18191855, 19368227, 20130263, 22429990 and 2 more]; COMT [PMID 9705214, 15288375]; CYP19A1 [PMID 9435150, 9705214, 16024248, 16030167, 16054388, 16569475 and 4 more]; CYP1A1 [PMID 9705214, 31374317]; CYP27B1 [PMID 16322758, 16494812, 21542014, 26704532]; CYP2A6 [PMID 10403840, 10616189, 18805435]; CYP2C19 [PMID 9705214, 9714305]; CYP3A4 [PMID 25451576, 37423554]; ESR1 [PMID 9705214, 16061840].
CDK4 has its state changed by ESRRA [PMID 9705214, 20351196]; FGF23 [PMID 15264182, 15917335, 16020653, 16322758]; FGF8 [PMID 9705214]; FGF9 [PMID 9705214, 22798350]; FSHB [PMID 8263139, 9705214, 17028438, 18535249, 19081562, 19501113 and 12 more]; GC [PMID 6894152, 16322758]; GDF9 [PMID 9705214, 22366471]; HSD17B1 [PMID 9705214, 16054388, 18855374]; HSD17B12 [PMID 9705214, 16166196, 17280614, 17641292]; HSD17B2 [PMID 9705214, 16054388]; HSD17B4 [PMID 9705214, 16054388]; HSD17B7 [PMID 9705214, 16054388]; IGF1 [PMID 9705214, 17656051, 19081562, 21239528, 21315524, 22798350 and 2 more]; IGF2 [PMID 9705214, 24055520]; LHB [PMID 8263139, 9705214, 19394185, 23433069]; NAMPT [PMID 9705214, 23315983]; OGA; PRL [PMID 2943108, 9705214, 12650681]; PTH [PMID 15891005, 16322758]; SLC16A1 [PMID 10403840, 17976262, 19239227]; SLC31A1 [PMID 21592546, 25594011]; SOD2 [PMID 10403840, 19917352]; SULT1E1 [PMID 9705214]; TGFB1 [PMID 9705214, 18635743]; TNF [PMID 9705214, 16030167].
CDK4 is affected by (-)-epigallocatechin 3-gallate [PMID 15142168]; (20R)-protopanaxadiol [PMID 31805304]; (S)-naringenin [PMID 36235125]; (Z)-3-butylidenephthalide [PMID 16987298]; 1,2,5,6,9,10-hexabromocyclododecane [PMID 22179484]; 1,3-thiazolidine-2,4-dione [PMID 15916743]; 10058-F4 [PMID 24793789]; 17beta-estradiol [PMID 9705214, 19361625, 21826169, 23094148, 24481588]; 2,2',4,4'-Tetrabromodiphenyl ether [PMID 26988655]; 2,3,7,8-tetrachlorodibenzodioxine [PMID 9705214, 9707505, 19917880, 27312872]; 2-(2-amino-3-methoxyphenyl)chromen-4-one [PMID 18296682]; 2-hydroxyoleic acid [PMID 16027227]; 2-methoxy-17beta-estradiol [PMID 23967052]; 2-tert-butylhydroquinone [PMID 26878773]; 3,3'-diindolylmethane [PMID 22514694]; 3-isobutyl-1-methyl-7H-xanthine [PMID 28628672]; 4,4'-sulfonyldiphenol [PMID 28628672]; 4-(N-nitrosomethylamino)-1-(3-pyridyl)butan-1-one [PMID 18805435]; 5-azacytidine [PMID 18324645]; Actein [PMID 14758092]; Antrocin [PMID 36565974]; Arsenic [PMID 20654705, 25304211, 25868784]; Arsenic Trioxide [PMID 17530438, 19769630, 20016248, 35276128]; Butylparaben [PMID 24481588]; CD437 [PMID 12958071].
CDK4 is affected by CGP 52608 [PMID 28238834]; Cardanol [PMID 26694491]; Cirsimarin [PMID 35710092]; Copper [PMID 30911355]; Dasatinib [PMID 20664932]; Didymin [PMID 27899290]; Glyphosate [PMID 24073338, 31295307]; Hexamethonium [PMID 15231866]; Isoangustone A [PMID 21429724]; L-ascorbic acid [PMID 29992683]; LY294002 [PMID 27312872]; Liensinine [PMID 37423554]; N-acetyl-L-cysteine [PMID 18442981]; N-methyl-4-phenylpyridinium [PMID 26558463, 26768367]; Nicotine [PMID 15231866, 17135361, 18805435]; Panduratin A [PMID 16497706]; Piplartine [PMID 29109039]; Resveratrol [PMID 11481417, 12392819, 12569576, 15122319, 16317118, 17050787 and 4 more]; Ribociclib [PMID 24795392, 29091774]; Rosiglitazone [PMID 17639046, 20210794]; Sanggenon C [PMID 37346933]; Selenium [PMID 11925459, 19244175]; Tryptanthrine [PMID 23500671]; U0126 [PMID 15930308]; Vitamin E [PMID 19244175].
CDK4 is affected by acetylsalicylic acid [PMID 20457246]; acridine-9(10H)-thione [PMID 15724842]; acteoside [PMID 17634406]; aflatoxin B1 [PMID 15890375, 27153756]; albuterol [PMID 18362475]; all-trans-retinoic acid [PMID 15695403, 33167477]; alvespimycin [PMID 19440035]; alvocidib [PMID 11464216, 12517783]; amlodipine [PMID 17217918]; andrographolide [PMID 18619950]; antroquinonol [PMID 19723512]; atrazine [PMID 22378314, 34146662]; baicalein [PMID 22820424]; belinostat [PMID 19606018]; benzo[a]pyrene [PMID 19027820, 27901495, 30020114, 30157460]; benzoic acid [PMID 10403840]; berberine [PMID 16505103, 36822301]; beta-ionone [PMID 15450939, 31506784]; bisphenol A [PMID 19361625, 21277958, 21826169, 33243503, 36235125]; bisphenol F [PMID 28628672]; brassinolide [PMID 20833159]; cadmium dichloride [PMID 18636176, 20219890, 25851441]; caffeine [PMID 11793227]; calcitriol [PMID 16322758]; cannabidiol [PMID 32992648, 34871667, 36810933].
CDK4 is affected by carbonyl cyanide p-trifluoromethoxyphenylhydrazone [PMID 19819288]; celecoxib [PMID 16136956]; chalcones [PMID 32856275]; chelator [PMID 30911355]; cholesterol [PMID 33393692]; chromium(6+) [PMID 23940686]; ciglitazone [PMID 21080969]; cisplatin [PMID 20195699, 21592546, 27594783, 32562082]; clofibrate [PMID 21080969]; clotrimazole [PMID 20724915]; cobalt dichloride [PMID 19376846]; coptisine [PMID 30472432]; coumarin [PMID 32578917]; curcumin [PMID 18156803, 24211270, 26409325]; cyclosporin A [PMID 19770486, 20106945, 25562108]; daidzein [PMID 21161820]; deguelin [PMID 19139008, 19336726]; demethoxycurcumin [PMID 34291863]; dexamethasone [PMID 28628672]; diazinon [PMID 22964155]; dibutyl phthalate [PMID 22179484]; dieckol [PMID 36683349]; diethyl sulfate [PMID 23887207]; dihydro-beta-erythroidine [PMID 15231866]; dimethylarsinous acid [PMID 20886546].
CDK4 is affected by dinitrogen [PMID 25797581]; dioscin [PMID 33359023]; dioxygen [PMID 32992648]; disodium selenite [PMID 16705456]; dronedarone [PMID 29616291]; emodin [PMID 16045814]; enzyme inhibitor [PMID 23301498]; ethyl trans-caffeate [PMID 24892518]; farrerol [PMID 35833306]; folic acid [PMID 30020114]; fulvestrant [PMID 19361625]; galangin [PMID 25450235]; geldanamycin [PMID 28673683]; genistein [PMID 21161820]; geraniol [PMID 15450939, 21371438]; gingerol [PMID 18058799]; glycitein [PMID 21161820]; glycyrrhizinic acid [PMID 35844403]; hesperetin [PMID 17927510]; hesperidin [PMID 34984768]; hydralazine [PMID 17183730]; imatinib methanesulfonate [PMID 19208803]; indole-3-methanol [PMID 16082211, 20570586]; indolin-2-one [PMID 10403840, 15724842]; indometacin [PMID 15786552, 28628672].
CDK4 is affected by isosilybin A [PMID 18435416]; isovitexin 8-C-beta-glucoside [PMID 21803027]; juglone [PMID 29992683]; lead(0) [PMID 19921347, 28903495]; lycopene [PMID 17337101]; melatonin [PMID 21108658]; melittin [PMID 26189965]; memantine [PMID 29226720]; menadione [PMID 16010434]; menaquinone [PMID 16010434]; metformin [PMID 29226720, 29309887]; methotrexate [PMID 21678067]; methylparaben [PMID 24481588]; microcystin RR [PMID 19111056]; naringin [PMID 18296682, 18951945]; nickel atom [PMID 23195993]; niclosamide [PMID 29031202]; ochratoxin A [PMID 31154016]; orlistat [PMID 30667213]; ozone [PMID 32992648]; paclitaxel [PMID 29309887, 36683349]; palbociclib [PMID 20473330, 22094256, 22869556, 23708653, 24795392, 26174628 and 1 more]; paracetamol [PMID 11793227, 33387578]; perfluorooctane-1-sulfonic acid [PMID 29063134]; perfluorooctanoic acid [PMID 29502166, 32068100].
CDK4 is affected by phorbol 13-acetate 12-myristate [PMID 15978937, 24073338]; picoxystrobin [PMID 33512557]; pinosylvin [PMID 23333577]; poly(propyleneimine) analog [PMID 16308212]; polyphenol [PMID 30529121]; ponatinib [PMID 25053825]; propylparaben [PMID 24481588, 31306770]; quercetin [PMID 12589822, 14715546, 15309432]; quizartinib [PMID 25053825]; ribonucleotide; ritonavir [PMID 16551874, 19386116]; rotenone [PMID 33512557]; rottlerin [PMID 16959960]; silibinin [PMID 18435416, 25868784]; simvastatin [PMID 20878096]; sirolimus [PMID 22761470]; sodium arsenite [PMID 16507464, 20336670, 20598115, 20886546, 21726611, 21964460 and 4 more]; sodium fluoride [PMID 31669217]; sorafenib [PMID 16959960]; sulindac [PMID 17292881, 18291362]; sunitinib [PMID 31533062]; syringic acid [PMID 33759321]; tamoxifen [PMID 34821461]; tanespimycin [PMID 17157164, 28673683, 34291863]; tetracaine [PMID 34822839].
CDK4 is affected by thimerosal [PMID 16649253]; thioacetamide [PMID 11793227, 34492290]; thioridazine [PMID 21035837]; tocopherol [PMID 12504091]; trichloroethene [PMID 34896440]; trichostatin A [PMID 19606018, 23770000]; troglitazone [PMID 15610522, 19140230, 20540935]; tubocurarine [PMID 15231866]; urea [PMID 10403840]; urethane [PMID 28818685]; ursolic acid [PMID 24802810]; usnic acid [PMID 27369375]; valproic acid [PMID 17183730, 29154799]; vemurafenib [PMID 27087167]; vorinostat [PMID 19440035]; wogonin [PMID 23872260]; zidovudine [PMID 20370541].
CDK4 is in a complex with AHR; CCND1 [PMID 7903056, 8930396, 9447971, 9467962, 14681455, 15735718]; CDC37; CDKN1A [PMID 7903056, 8930396, 9467962]; CDKN1B; CDKN2A [PMID 7739547]; RORA.